Cnksr1 (MGI:MGI:2670958)
GO-CAM causal activity model. Organism: Mus musculus.

Annotated activities:
- Cnksr1 acts causally upstream of or within Ras protein signal transduction [sequence orthology: GO_REF:0000008]
- Cnksr1 acts causally upstream of or within Rho protein signal transduction [sequence orthology: GO_REF:0000008]
- Cnksr1 has protein-macromolecule adaptor activity [sequence orthology: GO_REF:0000008]
Other statements:
- Cnksr1 (located in cell cortex) [sequence orthology: GO_REF:0000008]